Equation: tRNA(Leu) + L-leucine + ATP = L-leucyl-tRNA(Leu) + AMP + diphosphate
Left side:
- tRNA(Leu): GENERIC:9613; reactive part AMP 3'-end residue (CHEBI:78442)
- L-leucine [L-leucine zwitterion]: CHEBI:57427; formula C6H13NO2, charge 0; SMILES CC(C)C[C@H]([NH3+])C(=O)[O-]
- ATP [ATP(4−)]: CHEBI:30616; formula C10H12N5O13P3, charge -4; SMILES Nc1ncnc2c1ncn2[C@@H]1O[C@H](COP(=O)([O-])OP(=O)([O-])OP(=O)([O-])[O-])[C@@H](O)[C@H]1O
Right side:
- L-leucyl-tRNA(Leu): GENERIC:9622; reactive part 3'-(L-leucyl)adenylyl group (CHEBI:78494)
- AMP [adenosine 5'-monophosphate(2−)]: CHEBI:456215; formula C10H12N5O7P, charge -2; SMILES Nc1ncnc2c1ncn2[C@@H]1O[C@H](COP(=O)([O-])[O-])[C@@H](O)[C@H]1O
- diphosphate [diphosphate(3−)]: CHEBI:33019; formula HO7P2, charge -3; SMILES O=P([O-])([O-])OP(=O)([O-])O
Reaction SMILES (left to right): *P(=O)([O-])OC[C@H]1O[C@@H](N2C=NC3=C(N)N=CN=C32)[C@H](O)[C@@H]1O.CC(C)C[C@H]([NH3+])C(=O)[O-].NC1=NC=NC2=C1N=CN2[C@@H]1O[C@H](COP(=O)([O-])OP(=O)([O-])OP(=O)([O-])[O-])[C@@H](O)[C@H]1O>>*P(=O)([O-])OC[C@H]1O[C@@H](N2C=NC3=C(N)N=CN=C32)[C@H](O)[C@@H]1OC(=O)[C@@H]([NH3+])CC(C)C.NC1=NC=NC2=C1N=CN2[C@@H]1O[C@H](COP(=O)([O-])[O-])[C@@H](O)[C@H]1O.O=P([O-])([O-])OP(=O)([O-])O
Status: approved, chemically balanced.

Enzymes curated in Swiss-Prot (764 proteins, 750 organisms):
- Homo sapiens (Human): LARS2 (Q15031; experimental; PMID:26537577); LARS1 (Q9P2J5; physiological direction left-to-right; experimental; PMID:25051973)
- Saccharomyces cerevisiae (strain ATCC 204508 / S288c) (Baker's yeast): NAM2 (P11325; physiological direction left-to-right; experimental; PMID:1990003); CDC60 (P26637)
- Acaryochloris marina (strain MBIC 11017): leuS (B0C1R1; by sequence model)
- Acetivibrio thermocellus (strain ATCC 27405 / DSM 1237 / JCM 9322 / NBRC 103400 / NCIMB 10682 / NRRL B-4536 / VPI 7372) (Clostridium thermocellum): leuS (A3DEU0; by sequence model)
- Acholeplasma laidlawii (strain PG-8A): leuS (A9NET8; by sequence model)
- Acidiphilium cryptum (strain JF-5): leuS (A5G068; by sequence model)
- Acidothermus cellulolyticus (strain ATCC 43068 / DSM 8971 / 11B): leuS (A0LSY4; by sequence model)
- Acidovorax ebreus (strain TPSY) (Diaphorobacter sp. (strain TPSY)): leuS (B9MH67; by sequence model)
- Acidovorax sp. (strain JS42): leuS (A1WCP8; by sequence model)
- Acinetobacter baumannii (strain AB0057): leuS (B7I5I5; by sequence model)
- Acinetobacter baumannii (strain AB307-0294): leuS (B7H051; by sequence model)
- Acinetobacter baumannii (strain ACICU): leuS (B2HTC4; by sequence model)
- Acinetobacter baumannii (strain AYE): leuS (B0V5H2; by sequence model)
- Acinetobacter baumannii (strain SDF): leuS (B0VKP9; by sequence model)
- Acinetobacter baylyi (strain ATCC 33305 / BD413 / ADP1): leuS (Q6F817; by sequence model)
- Actinobacillus pleuropneumoniae serotype 3 (strain JL03): leuS (B0BPF7; by sequence model)
- Actinobacillus pleuropneumoniae serotype 5b (strain L20): leuS (A3N0N2; by sequence model)
- Actinobacillus pleuropneumoniae serotype 7 (strain AP76): leuS (B3H1L1; by sequence model)
- Actinobacillus succinogenes (strain ATCC 55618 / DSM 22257 / CCUG 43843 / 130Z): leuS (A6VMB8; by sequence model)
- Aeromonas hydrophila subsp. hydrophila (strain ATCC 7966 / DSM 30187 / BCRC 13018 / CCUG 14551 / JCM 1027 / KCTC 2358 / NCIMB 9240 / NCTC 8049): leuS (A0KN87; by sequence model)
- Aeromonas salmonicida (strain A449): leuS (A4SJW8; by sequence model)
- Aeropyrum pernix (strain ATCC 700893 / DSM 11879 / JCM 9820 / NBRC 100138 / K1): leuS (Q9YD97; by sequence model)
- Afipia carboxidovorans (strain ATCC 49405 / DSM 1227 / KCTC 32145 / OM5) (Oligotropha carboxidovorans): leuS (B6JAI4; by sequence model)
- Agrobacterium fabrum (strain C58 / ATCC 33970) (Agrobacterium tumefaciens (strain C58)): leuS (Q8UBV2; by sequence model)
- Albidiferax ferrireducens (strain ATCC BAA-621 / DSM 15236 / T118) (Rhodoferax ferrireducens): leuS (Q220P5; by sequence model)
- Alcanivorax borkumensis (strain ATCC 700651 / DSM 11573 / NCIMB 13689 / SK2): leuS (Q0VN53; by sequence model)
- Aliarcobacter butzleri (strain RM4018) (Arcobacter butzleri): leuS (A8ERV3; by sequence model)
- Aliivibrio fischeri (strain ATCC 700601 / ES114) (Vibrio fischeri): leuS (Q5E6U8; by sequence model)
- Aliivibrio fischeri (strain MJ11) (Vibrio fischeri): leuS (B5FBK7; by sequence model)
- Aliivibrio salmonicida (strain LFI1238) (Vibrio salmonicida (strain LFI1238)): leuS (B6EIN2; by sequence model)
- Alkalilimnicola ehrlichii (strain ATCC BAA-1101 / DSM 17681 / MLHE-1): leuS (Q0ABN3; by sequence model)
- Alkaliphilus metalliredigens (strain QYMF): leuS (A6TQK3; by sequence model)
- Alkaliphilus oremlandii (strain OhILAs) (Clostridium oremlandii (strain OhILAs)): leuS (A8MJY6; by sequence model)
- Amoebophilus asiaticus (strain 5a2): leuS (B3ETW5; by sequence model)
- Anaplasma marginale (strain St. Maries): leuS (Q5PB38; by sequence model)
- Anoxybacillus flavithermus (strain DSM 21510 / WK1): leuS (B7GK53; by sequence model)
- Aquifex aeolicus (strain VF5): leuS (O66680); leuS' (O67646)
- Arabidopsis thaliana (Mouse-ear cress): At1g09620 (F4I116; curator inference); EMB2369 (Q9XEA0; curator inference)
- Archaeoglobus fulgidus (strain ATCC 49558 / DSM 4304 / JCM 9628 / NBRC 100126 / VC-16): leuS (O30250; by sequence model)
- Aromatoleum aromaticum (strain DSM 19018 / LMG 30748 / EbN1) (Azoarcus sp. (strain EbN1)): leuS (Q5P252; by sequence model)
- Arthrobacter sp. (strain FB24): leuS (A0JX57; by sequence model)
- Azoarcus olearius: leuS (A1KAH5; by sequence model)
- Azobacteroides pseudotrichonymphae genomovar. CFP2: leuS (B6YRS4; by sequence model)
- Azorhizobium caulinodans (strain ATCC 43989 / DSM 5975 / JCM 20966 / LMG 6465 / NBRC 14845 / NCIMB 13405 / ORS 571): leuS (A8IMK0; by sequence model)
- Azotobacter vinelandii (strain DJ / ATCC BAA-1303): leuS (C1DMV9; by sequence model)
- Bacillus anthracis: leuS (Q81KK6; by sequence model)
- Bacillus anthracis (strain A0248): leuS (C3PBK0; by sequence model)
- Bacillus anthracis (strain CDC 684 / NRRL 3495): leuS (C3LAX2; by sequence model)
- Bacillus cereus (strain 03BB102): leuS (C1EW09; by sequence model)
- Bacillus cereus (strain AH187): leuS (B7HSS7; by sequence model)
- Bacillus cereus (strain AH820): leuS (B7JT07; by sequence model)
- Bacillus cereus (strain ATCC 10987 / NRS 248): leuS (Q72YY8; by sequence model)
- Bacillus cereus (strain ATCC 14579 / DSM 31 / CCUG 7414 / JCM 2152 / NBRC 15305 / NCIMB 9373 / NCTC 2599 / NRRL B-3711): leuS (Q816T0; by sequence model)
- Bacillus cereus (strain B4264): leuS (B7H798; by sequence model)
- Bacillus cereus (strain G9842): leuS (B7IL05; by sequence model)
- Bacillus cereus (strain Q1): leuS (B9J1E1; by sequence model)
- Bacillus cereus (strain ZK / E33L): leuS (Q632V2; by sequence model)
- Bacillus cytotoxicus (strain DSM 22905 / CIP 110041 / 391-98 / NVH 391-98): leuS (A7GU19; by sequence model)
- Bacillus licheniformis (strain ATCC 14580 / DSM 13 / JCM 2505 / CCUG 7422 / NBRC 12200 / NCIMB 9375 / NCTC 10341 / NRRL NRS-1264 / Gibson 46): leuS (Q65FX8; by sequence model)
- Bacillus mycoides (strain KBAB4) (Bacillus weihenstephanensis): leuS (A9VLA2; by sequence model)
- Bacillus pumilus (strain SAFR-032): leuS (A8FGG0; by sequence model)
- Bacillus subtilis (strain 168): leuS (P36430; by sequence model)
- Bacillus thuringiensis (strain Al Hakam): leuS (A0RJX2; by sequence model)
- Bacillus thuringiensis subsp. konkukian (strain 97-27): leuS (Q6HCE2; by sequence model)
- Bacillus velezensis (strain DSM 23117 / BGSC 10A6 / LMG 26770 / FZB42) (Bacillus amyloliquefaciens subsp. plantarum): leuS (A7Z7V7; by sequence model)
- Bacteroides fragilis (strain ATCC 25285 / DSM 2151 / CCUG 4856 / JCM 11019 / LMG 10263 / NCTC 9343 / Onslow / VPI 2553 / EN-2): leuS (Q5L7B4; by sequence model)
- Bacteroides fragilis (strain YCH46): leuS (Q64MG4; by sequence model)
- Bacteroides thetaiotaomicron (strain ATCC 29148 / DSM 2079 / JCM 5827 / CCUG 10774 / NCTC 10582 / VPI-5482 / E50): leuS (Q8A329; by sequence model)
- Bartonella bacilliformis (strain ATCC 35685 / KC583 / Herrer 020/F12,63): leuS (A1UR39; by sequence model)
- Bartonella henselae (strain ATCC 49882 / DSM 28221 / CCUG 30454 / Houston 1) (Rochalimaea henselae): leuS (Q6G1W2; by sequence model)
- Bartonella quintana (strain Toulouse) (Rochalimaea quintana): leuS (Q6FYL6; by sequence model)
- Bartonella tribocorum (strain DSM 28219 / CCUG 45778 / CIP 105476 / IBS 506): leuS (A9IYY8; by sequence model)
- Baumannia cicadellinicola subsp. Homalodisca coagulata: leuS (Q1LTM9; by sequence model)
- Bdellovibrio bacteriovorus (strain ATCC 15356 / DSM 50701 / NCIMB 9529 / HD100): leuS (Q6MQU3; by sequence model)
- Bifidobacterium adolescentis (strain ATCC 15703 / DSM 20083 / NCTC 11814 / E194a): leuS (A1A1R2; by sequence model)
- Bifidobacterium longum (strain DJO10A): leuS (B3DRD0; by sequence model)
- Bifidobacterium longum (strain NCC 2705): leuS (Q8G4D8; by sequence model)
- Blochmanniella floridana: leuS (Q7VRA6; by sequence model)
- Blochmanniella pennsylvanica (strain BPEN): leuS (Q492Z3; by sequence model)
- Bordetella avium (strain 197N): leuS (Q2KXE5; by sequence model)
- Bordetella bronchiseptica (strain ATCC BAA-588 / NCTC 13252 / RB50) (Alcaligenes bronchisepticus): leuS (Q7WH33; by sequence model)
- Bordetella parapertussis (strain 12822 / ATCC BAA-587 / NCTC 13253): leuS (Q7W9M4; by sequence model)
- Bordetella pertussis (strain Tohama I / ATCC BAA-589 / NCTC 13251): leuS (Q7VWY7; by sequence model)
- Bordetella petrii (strain ATCC BAA-461 / DSM 12804 / CCUG 43448 / CIP 107267 / Se-1111R): leuS (A9HWW6; by sequence model)
- Borrelia duttonii (strain Ly): leuS (B5RL76; by sequence model)
- Borrelia garinii subsp. bavariensis (strain ATCC BAA-2496 / DSM 23469 / PBi) (Borreliella bavariensis): leuS (Q662B4; by sequence model)
- Borrelia hermsii (strain HS1 / DAH): leuS (B2RZW1; by sequence model)
- Borrelia recurrentis (strain A1): leuS (B5RR67; by sequence model)
- Borrelia turicatae (strain 91E135): leuS (A1QZ46; by sequence model)
- Borreliella afzelii (strain PKo) (Borrelia afzelii): leuS (Q0SNR0; by sequence model)
- Borreliella burgdorferi (strain ATCC 35210 / DSM 4680 / CIP 102532 / B31) (Borrelia burgdorferi): leuS (O51267; by sequence model)
- Borreliella burgdorferi (strain ZS7) (Borrelia burgdorferi): leuS (B7J1H9; by sequence model)
- Brachyspira hyodysenteriae (strain ATCC 49526 / WA1): leuS (C0QWR3; by sequence model)
- Bradyrhizobium diazoefficiens (strain JCM 10833 / BCRC 13528 / IAM 13628 / NBRC 14792 / USDA 110): leuS (Q89WQ1; by sequence model)
- Bradyrhizobium sp. (strain BTAi1 / ATCC BAA-1182): leuS (A5E8H4; by sequence model)
- Bradyrhizobium sp. (strain ORS 278): leuS (A4YJS8; by sequence model)
- Brevibacillus brevis (strain 47 / JCM 6285 / NBRC 100599): leuS (C0ZB13; by sequence model)
- Brucella abortus (strain 2308): leuS (Q2YLH9; by sequence model)
- Brucella abortus (strain S19): leuS (B2S7N1; by sequence model)
- Brucella abortus biovar 1 (strain 9-941): leuS (Q57B80; by sequence model)
- Brucella anthropi (strain ATCC 49188 / DSM 6882 / CCUG 24695 / JCM 21032 / LMG 3331 / NBRC 15819 / NCTC 12168 / Alc 37) (Ochrobactrum anthropi): leuS (A6WXW1; by sequence model)
- Brucella canis (strain ATCC 23365 / NCTC 10854 / RM-666): leuS (A9M845; by sequence model)
- Brucella melitensis biotype 1 (strain ATCC 23456 / CCUG 17765 / NCTC 10094 / 16M): leuS (Q8YJ44; by sequence model)
- Brucella melitensis biotype 2 (strain ATCC 23457): leuS (C0RF58; by sequence model)
- Brucella ovis (strain ATCC 25840 / 63/290 / NCTC 10512): leuS (A5VSE9; by sequence model)
- Brucella suis (strain ATCC 23445 / NCTC 10510): leuS (A9WWT1; by sequence model)
- Brucella suis biovar 1 (strain 1330): leuS (Q8FYQ7; by sequence model)
- Buchnera aphidicola subsp. Acyrthosiphon pisum (strain APS) (Acyrthosiphon pisum symbiotic bacterium): leuS (P57519; by sequence model)
- Buchnera aphidicola subsp. Baizongia pistaciae (strain Bp): leuS (P59433; by sequence model)
- Buchnera aphidicola subsp. Cinara cedri (strain Cc): leuS (Q057G3; by sequence model)
- Buchnera aphidicola subsp. Schizaphis graminum (strain Sg): leuS (Q8K9B9; by sequence model)
- Burkholderia ambifaria (strain ATCC BAA-244 / DSM 16087 / CCUG 44356 / LMG 19182 / AMMD) (Burkholderia cepacia (strain AMMD)): leuS (Q0BIB5; by sequence model)
- Burkholderia ambifaria (strain MC40-6): leuS (B1YTA7; by sequence model)
- Burkholderia cenocepacia (strain ATCC BAA-245 / DSM 16553 / LMG 16656 / NCTC 13227 / J2315 / CF5610) (Burkholderia cepacia (strain J2315)): leuS (B4EEW1; by sequence model)
- Burkholderia cenocepacia (strain HI2424): leuS (A0K4I0; by sequence model)
- Burkholderia lata (strain ATCC 17760 / DSM 23089 / LMG 22485 / NCIMB 9086 / R18194 / 383): leuS (Q39JM5; by sequence model)
- Burkholderia mallei (strain ATCC 23344): leuS (Q62H20; by sequence model)
- Burkholderia mallei (strain NCTC 10229): leuS (A2S5J4; by sequence model)
- Burkholderia mallei (strain NCTC 10247): leuS (A3MPH9; by sequence model)
- Burkholderia mallei (strain SAVP1): leuS (A1V0G7; by sequence model)
- Burkholderia multivorans (strain ATCC 17616 / 249): leuS (A9AHA9; by sequence model)
- Burkholderia orbicola (strain AU 1054): leuS (Q1BZ70; by sequence model)
- Burkholderia orbicola (strain MC0-3): leuS (B1JVG9; by sequence model)
- Burkholderia pseudomallei (strain 1106a): leuS (A3NZB6; by sequence model)
- Burkholderia pseudomallei (strain 1710b): leuS (Q3JNN1; by sequence model)
- Burkholderia pseudomallei (strain 668): leuS (A3NDK5; by sequence model)
- Burkholderia pseudomallei (strain K96243): leuS (Q63QT6; by sequence model)
- Burkholderia thailandensis (strain ATCC 700388 / DSM 13276 / CCUG 48851 / CIP 106301 / E264): leuS (Q2SZ91; by sequence model)
- Burkholderia vietnamiensis (strain G4 / LMG 22486) (Burkholderia cepacia (strain R1808)): leuS (A4JBI1; by sequence model)
- Caenorhabditis elegans: lars-1 (Q09996)
- Caldanaerobacter subterraneus subsp. tengcongensis (strain DSM 15242 / JCM 11007 / NBRC 100824 / MB4) (Thermoanaerobacter tengcongensis): leuS (Q8RCT6; by sequence model)
- Caldicellulosiruptor saccharolyticus (strain ATCC 43494 / DSM 8903 / Tp8T 6331): leuS (A4XKG9; by sequence model)
- Campylobacter concisus (strain 13826): leuS (A7ZE39; by sequence model)
- Campylobacter curvus (strain 525.92): leuS (A7GZ81; by sequence model)
- Campylobacter fetus subsp. fetus (strain 82-40): leuS (A0RNX3; by sequence model)
- Campylobacter hominis (strain ATCC BAA-381 / DSM 21671 / CCUG 45161 / LMG 19568 / NCTC 13146 / CH001A): leuS (A7I0M0; by sequence model)
- Campylobacter jejuni (strain RM1221): leuS (Q5HU13; by sequence model)
- Campylobacter jejuni subsp. doylei (strain ATCC BAA-1458 / RM4099 / 269.97): leuS (A7H2R6; by sequence model)
- Campylobacter jejuni subsp. jejuni serotype O:2 (strain ATCC 700819 / NCTC 11168): leuS (Q9PNK3; by sequence model)
- Campylobacter jejuni subsp. jejuni serotype O:23/36 (strain 81-176): leuS (A1W078; by sequence model)
- Campylobacter jejuni subsp. jejuni serotype O:6 (strain 81116 / NCTC 11828): leuS (A8FME4; by sequence model)
- Campylobacter lari (strain RM2100 / D67 / ATCC BAA-1060): leuS (B9KCS8; by sequence model)
- Carboxydothermus hydrogenoformans (strain ATCC BAA-161 / DSM 6008 / Z-2901): leuS (Q3AF30; by sequence model)
- Caulobacter sp. (strain K31): leuS (B0T6E7; by sequence model)
- Caulobacter vibrioides (strain ATCC 19089 / CIP 103742 / CB 15) (Caulobacter crescentus): leuS (Q9A217; by sequence model)
- Caulobacter vibrioides (strain NA1000 / CB15N) (Caulobacter crescentus): leuS (B8GW27; by sequence model)
- Cellvibrio japonicus (strain Ueda107) (Pseudomonas fluorescens subsp. cellulosa): leuS (B3PIB4; by sequence model)
- Cereibacter sphaeroides (strain ATCC 17023 / DSM 158 / JCM 6121 / CCUG 31486 / LMG 2827 / NBRC 12203 / NCIMB 8253 / ATH 2.4.1.) (Rhodobacter sphaeroides): leuS (Q3IZL4; by sequence model)
- Cereibacter sphaeroides (strain ATCC 17025 / ATH 2.4.3) (Rhodobacter sphaeroides): leuS (A4WXA5; by sequence model)
- Cereibacter sphaeroides (strain ATCC 17029 / ATH 2.4.9) (Rhodobacter sphaeroides): leuS (A3PMN4; by sequence model)
- Cereibacter sphaeroides (strain KD131 / KCTC 12085) (Rhodobacter sphaeroides): leuS (B9KMH8; by sequence model)
- Chelativorans sp. (strain BNC1): leuS (Q11DE4; by sequence model)
- Chlamydia abortus (strain DSM 27085 / S26/3) (Chlamydophila abortus): leuS (Q5L5Q6; by sequence model)
- Chlamydia caviae (strain ATCC VR-813 / DSM 19441 / 03DC25 / GPIC) (Chlamydophila caviae): leuS (Q822R7; by sequence model)
- Chlamydia felis (strain Fe/C-56) (Chlamydophila felis): leuS (Q254X5; by sequence model)
- Chlamydia muridarum (strain MoPn / Nigg): leuS (Q9PKI4; by sequence model)
- Chlamydia pneumoniae (Chlamydophila pneumoniae): leuS (Q9Z930; by sequence model)
- Chlamydia trachomatis serovar A (strain ATCC VR-571B / DSM 19440 / HAR-13): leuS (Q3KMF3; by sequence model)
- Chlamydia trachomatis serovar D (strain ATCC VR-885 / DSM 19411 / UW-3/Cx): leuS (O84211; by sequence model)
- Chlamydia trachomatis serovar L2 (strain ATCC VR-902B / DSM 19102 / 434/Bu): leuS (B0B9V9; by sequence model)
- Chlamydia trachomatis serovar L2b (strain UCH-1/proctitis): leuS (B0BBI9; by sequence model)
- Chlorobaculum parvum (strain DSM 263 / NCIMB 8327) (Chlorobium vibrioforme subsp. thiosulfatophilum): leuS (B3QM08; by sequence model)
- Chlorobaculum tepidum (strain ATCC 49652 / DSM 12025 / NBRC 103806 / TLS) (Chlorobium tepidum): leuS (Q8KBY2; by sequence model)
- Chlorobium chlorochromatii (strain CaD3): leuS (Q3APY5; by sequence model)
- Chlorobium limicola (strain DSM 245 / NBRC 103803 / 6330): leuS (B3EH05; by sequence model)
- Chlorobium luteolum (strain DSM 273 / BCRC 81028 / 2530) (Pelodictyon luteolum): leuS (Q3B2E1; by sequence model)
- Chlorobium phaeobacteroides (strain BS1): leuS (B3EMN5; by sequence model)
- Chlorobium phaeobacteroides (strain DSM 266 / SMG 266 / 2430): leuS (A1BDY0; by sequence model)
- Chlorobium phaeovibrioides (strain DSM 265 / 1930) (Prosthecochloris vibrioformis (strain DSM 265)): leuS (A4SG27; by sequence model)
- Chloroherpeton thalassium (strain ATCC 35110 / GB-78): leuS (B3QRU2; by sequence model)
- Christiangramia forsetii (strain DSM 17595 / CGMCC 1.15422 / KT0803) (Gramella forsetii): leuS (A0M5T1; by sequence model)
- Chromobacterium violaceum (strain ATCC 12472 / DSM 30191 / JCM 1249 / CCUG 213 / NBRC 12614 / NCIMB 9131 / NCTC 9757 / MK): leuS (Q7P0R1; by sequence model)
- Chromohalobacter israelensis (strain ATCC BAA-138 / DSM 3043 / CIP 106854 / NCIMB 13768 / 1H11) (Chromohalobacter salexigens): leuS (Q1QV15; by sequence model)
- Citrifermentans bemidjiense (strain ATCC BAA-1014 / DSM 16622 / JCM 12645 / Bem) (Geobacter bemidjiensis): leuS (B5EE39; by sequence model)
- Citrobacter koseri (strain ATCC BAA-895 / CDC 4225-83 / SGSC4696): leuS (A8AJG0; by sequence model)
- Clavibacter michiganensis subsp. michiganensis (strain NCPPB 382): leuS (A5CR89; by sequence model)
- Clavibacter sepedonicus (Clavibacter michiganensis subsp. sepedonicus): leuS (B0RDA6; by sequence model)
- Clostridioides difficile (strain 630) (Peptoclostridium difficile): leuS (Q182K8; by sequence model)
- Clostridium acetobutylicum (strain ATCC 824 / DSM 792 / JCM 1419 / IAM 19013 / LMG 5710 / NBRC 13948 / NRRL B-527 / VKM B-1787 / 2291 / W): leuS (Q97LB6; by sequence model)
- Clostridium beijerinckii (strain ATCC 51743 / NCIMB 8052) (Clostridium acetobutylicum): leuS (A6M268; by sequence model)
- Clostridium botulinum (strain ATCC 19397 / Type A): leuS (A7FPP5; by sequence model)
- Clostridium botulinum (strain Hall / ATCC 3502 / NCTC 13319 / Type A): leuS (A5HY79; by sequence model)
- Clostridium botulinum (strain Langeland / NCTC 10281 / Type F): leuS (A7G9T9; by sequence model)
- Clostridium kluyveri (strain ATCC 8527 / DSM 555 / NBRC 12016 / NCIMB 10680 / K1): leuS (A5N399; by sequence model)
- Clostridium novyi (strain NT): leuS (A0PYK3; by sequence model)
- Clostridium perfringens (strain 13 / Type A): leuS (Q8XML8; by sequence model)
- Clostridium perfringens (strain ATCC 13124 / DSM 756 / JCM 1290 / NCIMB 6125 / NCTC 8237 / Type A): leuS (Q0TTD0; by sequence model)
- Clostridium perfringens (strain SM101 / Type A): leuS (Q0SV78; by sequence model)
- Clostridium tetani (strain Massachusetts / E88): leuS (Q898V2; by sequence model)
- Colwellia psychrerythraea (strain 34H / ATCC BAA-681) (Vibrio psychroerythus): leuS (Q484Q5; by sequence model)
- Corynebacterium aurimucosum (strain ATCC 700975 / DSM 44827 / CIP 107346 / CN-1) (Corynebacterium nigricans): leuS (C3PKU4; by sequence model)
- Corynebacterium diphtheriae (strain ATCC 700971 / NCTC 13129 / Biotype gravis): leuS (Q6NEF5; by sequence model)
- Corynebacterium efficiens (strain DSM 44549 / YS-314 / AJ 12310 / JCM 11189 / NBRC 100395): leuS (Q8FLM0; by sequence model)
- Corynebacterium glutamicum (strain ATCC 13032 / DSM 20300 / JCM 1318 / BCRC 11384 / CCUG 27702 / LMG 3730 / NBRC 12168 / NCIMB 10025 / NRRL B-2784 / 534): leuS (Q8NLC4; by sequence model)
- Corynebacterium glutamicum (strain R): leuS (A4QI59; by sequence model)
- Corynebacterium jeikeium (strain K411): leuS (Q4JSF0; by sequence model)
- Coxiella burnetii (strain CbuG_Q212) (Coxiella burnetii (strain Q212)): leuS (B6J1B2; by sequence model)
- Coxiella burnetii (strain CbuK_Q154) (Coxiella burnetii (strain Q154)): leuS (B6J863; by sequence model)
- Coxiella burnetii (strain Dugway 5J108-111): leuS (A9KCQ4; by sequence model)
- Coxiella burnetii (strain RSA 331 / Henzerling II): leuS (A9NC49; by sequence model)
- Coxiella burnetii (strain RSA 493 / Nine Mile phase I): leuS (Q83DY1; by sequence model)
- Crocosphaera subtropica (strain ATCC 51142 / BH68) (Cyanothece sp. (strain ATCC 51142)): leuS (B1WSK6; by sequence model)
- Cronobacter sakazakii (strain ATCC BAA-894) (Enterobacter sakazakii): leuS (A7MQS0; by sequence model)
- Cupriavidus metallidurans (strain ATCC 43123 / DSM 2839 / NBRC 102507 / CH34) (Ralstonia metallidurans): leuS (Q1LJ30; by sequence model)
- Cupriavidus pinatubonensis (strain JMP 134 / LMG 1197) (Cupriavidus necator (strain JMP 134)): leuS (Q46XD8; by sequence model)
- Cyanothece sp. (strain PCC 7425 / ATCC 29141): leuS (B8HM05; by sequence model)
- Cytophaga hutchinsonii (strain ATCC 33406 / DSM 1761 / CIP 103989 / NBRC 15051 / NCIMB 9469 / D465): leuS (Q11VK7; by sequence model)
- Dechloromonas aromatica (strain RCB): leuS (Q47IN0; by sequence model)
- Dehalococcoides mccartyi (strain ATCC BAA-2100 / JCM 16839 / KCTC 5957 / BAV1): leuS (A5FP73; by sequence model)
- Dehalococcoides mccartyi (strain ATCC BAA-2266 / KCTC 15142 / 195) (Dehalococcoides ethenogenes (strain 195)): leuS (Q3ZA07; by sequence model)
- Dehalococcoides mccartyi (strain CBDB1): leuS (Q3ZWQ1; by sequence model)
- Deinococcus geothermalis (strain DSM 11300 / CIP 105573 / AG-3a): leuS (Q1J0W5; by sequence model)
- Deinococcus radiodurans (strain ATCC 13939 / DSM 20539 / JCM 16871 / CCUG 27074 / LMG 4051 / NBRC 15346 / NCIMB 9279 / VKM B-1422 / R1): leuS (Q9RSF0; by sequence model)
- Delftia acidovorans (strain DSM 14801 / SPH-1): leuS (A9C1G8; by sequence model)
- Desulfatibacillum aliphaticivorans: leuS (B8F9F0; by sequence model)
- Desulfitobacterium hafniense (strain DSM 10664 / DCB-2): leuS (B8FUR3; by sequence model)
- Desulfitobacterium hafniense (strain Y51): leuS (Q24SP5; by sequence model)
- Desulforamulus reducens (strain ATCC BAA-1160 / DSM 100696 / MI-1) (Desulfotomaculum reducens): leuS (A4J7H2; by sequence model)
- Desulforapulum autotrophicum (strain ATCC 43914 / DSM 3382 / VKM B-1955 / HRM2) (Desulfobacterium autotrophicum): leuS (C0QI75; by sequence model)
- Desulforudis audaxviator (strain MP104C): leuS (B1I5R7; by sequence model)
- Desulfotalea psychrophila (strain LSv54 / DSM 12343): leuS (Q6AJZ7; by sequence model)
- Dichelobacter nodosus (strain VCS1703A): leuS (A5EWD6; by sequence model)
- Dictyostelium discoideum (Social amoeba): mleuS (Q54ET5); leuS (Q54N83)
- Dinoroseobacter shibae (strain DSM 16493 / NCIMB 14021 / DFL 12): leuS (A8LJY0; by sequence model)
- Ectopseudomonas mendocina (strain ymp) (Pseudomonas mendocina): leuS (A4XYW8; by sequence model)
- Edwardsiella ictaluri (strain 93-146): leuS (C5BGC7; by sequence model)
- Ehrlichia canis (strain Jake): leuS (Q3YSH6; by sequence model)
- Ehrlichia chaffeensis (strain ATCC CRL-10679 / Arkansas): leuS (Q2GG41; by sequence model)
- Ehrlichia ruminantium (strain Gardel): leuS (Q5FHG5; by sequence model)
- Ehrlichia ruminantium (strain Welgevonden): leuS (Q5HBM8; by sequence model)
- Ehrlichia sennetsu (strain ATCC VR-367 / Miyayama) (Neorickettsia sennetsu): leuS (Q2GDQ6; by sequence model)
- Elusimicrobium minutum (strain Pei191): leuS (B2KB05; by sequence model)
- Encephalitozoon cuniculi (strain GB-M1) (Microsporidian parasite): ECU06_0280 (Q8SRS8)
- Enterobacter sp. (strain 638): leuS (A4W827; by sequence model)
- Enterococcus faecalis (strain ATCC 700802 / V583): leuS (Q837N5; by sequence model)
- Enterocytozoon bieneusi (strain H348) (Microsporidian parasite): EBI_21702 (B7XHP6)
- Erwinia tasmaniensis (strain DSM 17950 / CFBP 7177 / CIP 109463 / NCPPB 4357 / Et1/99): leuS (B2VBM4; by sequence model)
- Escherichia coli (strain 55989 / EAEC): leuS (B7L9I6; by sequence model)
- Escherichia coli (strain ATCC 8739 / DSM 1576 / NBRC 3972 / NCIMB 8545 / WDCM 00012 / Crooks): leuS (B1IYG6; by sequence model)
- Escherichia coli (strain K12 / MC4100 / BW2952): leuS (C4ZWC9; by sequence model)
- Escherichia coli (strain K12): leuS (P07813; by sequence model)
- Escherichia coli (strain SE11): leuS (B6I153; by sequence model)
- Escherichia coli (strain SMS-3-5 / SECEC): leuS (B1LL91; by sequence model)
- Escherichia coli (strain UTI89 / UPEC): leuS (Q1RER9; by sequence model)
- Escherichia coli O127:H6 (strain E2348/69 / EPEC): leuS (B7UKT2; by sequence model)
- Escherichia coli O139:H28 (strain E24377A / ETEC): leuS (A7ZJ31; by sequence model)
- Escherichia coli O157:H7: leuS (Q8XBN8; by sequence model)
- Escherichia coli O157:H7 (strain EC4115 / EHEC): leuS (B5YQJ4; by sequence model)
- Escherichia coli O17:K52:H18 (strain UMN026 / ExPEC): leuS (B7N9P8; by sequence model)
- Escherichia coli O1:K1 / APEC: leuS (A1A8R7; by sequence model)
- Escherichia coli O45:K1 (strain S88 / ExPEC): leuS (B7MFR5; by sequence model)
- Escherichia coli O6:H1 (strain CFT073 / ATCC 700928 / UPEC): leuS (Q8FJY9; by sequence model)
- Escherichia coli O6:K15:H31 (strain 536 / UPEC): leuS (Q0TK31; by sequence model)
- Escherichia coli O7:K1 (strain IAI39 / ExPEC): leuS (B7NM01; by sequence model)
- Escherichia coli O8 (strain IAI1): leuS (B7M5G9; by sequence model)
- Escherichia coli O81 (strain ED1a): leuS (B7MRS9; by sequence model)
- Escherichia coli O9:H4 (strain HS): leuS (A7ZXR8; by sequence model)
- Escherichia fergusonii (strain ATCC 35469 / DSM 13698 / CCUG 18766 / IAM 14443 / JCM 21226 / LMG 7866 / NBRC 102419 / NCTC 12128 / CDC 0568-73): leuS (B7LLH1; by sequence model)
- Exiguobacterium artemiae (strain DSM 17290 / CCUG 55495 / CIP 109462 / JCM 13490 / 255-15) (Exiguobacterium sibiricum): leuS (B1YKH4; by sequence model)
- Fervidobacterium nodosum (strain ATCC 35602 / DSM 5306 / Rt17-B1): leuS (A7HN82; by sequence model)
- Finegoldia magna (strain ATCC 29328 / DSM 20472 / WAL 2508) (Peptostreptococcus magnus): leuS (B0S101; by sequence model)
- Flavobacterium johnsoniae (strain ATCC 17061 / DSM 2064 / JCM 8514 / BCRC 14874 / CCUG 350202 / NBRC 14942 / NCIMB 11054 / UW101) (Cytophaga johnsonae): leuS (A5FMG2; by sequence model)
- Flavobacterium psychrophilum (strain ATCC 49511 / DSM 21280 / CIP 103535 / JIP02/86): leuS (A6H244; by sequence model)
- Francisella philomiragia subsp. philomiragia (strain ATCC 25017 / CCUG 19701 / FSC 153 / O#319-036): leuS (B0U0E8; by sequence model)
- Francisella tularensis subsp. holarctica (strain FTNF002-00 / FTA): leuS (A7NCQ3; by sequence model)
- Francisella tularensis subsp. holarctica (strain LVS): leuS (Q2A307; by sequence model)
- Francisella tularensis subsp. holarctica (strain OSU18): leuS (Q0BLI7; by sequence model)
- Francisella tularensis subsp. mediasiatica (strain FSC147): leuS (B2SGM9; by sequence model)
- Francisella tularensis subsp. novicida (strain ATCC 15482 / CCUG 33449 / U112): leuS (A0Q693; by sequence model)
- Francisella tularensis subsp. tularensis (strain FSC 198): leuS (Q14HL6; by sequence model)
- Francisella tularensis subsp. tularensis (strain SCHU S4 / Schu 4): leuS (Q5NG64; by sequence model)
- Francisella tularensis subsp. tularensis (strain WY96-3418): leuS (A4IXU1; by sequence model)
- Frankia alni (strain DSM 45986 / CECT 9034 / ACN14a): leuS (Q0RCJ1; by sequence model)
- Frankia casuarinae (strain DSM 45818 / CECT 9043 / HFP020203 / CcI3): leuS (Q2J641; by sequence model)
- Fusobacterium nucleatum subsp. nucleatum (strain ATCC 25586 / DSM 15643 / BCRC 10681 / CIP 101130 / JCM 8532 / KCTC 2640 / LMG 13131 / VPI 4355): leuS (Q8RIQ3; by sequence model)
- Geobacillus kaustophilus (strain HTA426): leuS (Q5KW09; by sequence model)
- Geobacillus sp. (strain WCH70): leuS (C5D6D7; by sequence model)
- Geobacillus thermodenitrificans (strain NG80-2): leuS (A4IRY3; by sequence model)
- Geobacter metallireducens (strain ATCC 53774 / DSM 7210 / GS-15): leuS (Q39T99; by sequence model)
- Geobacter sp. (strain M21): leuS (C6E100; by sequence model)
- Geobacter sulfurreducens (strain ATCC 51573 / DSM 12127 / PCA): leuS (Q74AZ0; by sequence model)
- Geotalea daltonii (strain DSM 22248 / JCM 15807 / FRC-32) (Geobacter daltonii): leuS (B9M9F3; by sequence model)
- Geotalea uraniireducens (strain Rf4) (Geobacter uraniireducens): leuS (A5G677; by sequence model)
- Gillisella ampelina (strain ATCC BAA-846 / DSM 112012 / S4) (Agrobacterium vitis): leuS (B9JV46; by sequence model)
- Gloeobacter violaceus (strain ATCC 29082 / PCC 7421): leuS (Q7NE01; by sequence model)
- Gloeothece citriformis (strain PCC 7424) (Cyanothece sp. (strain PCC 7424)): leuS (B7KCI7; by sequence model)
- Gluconobacter oxydans (strain 621H) (Gluconobacter suboxydans): leuS (Q5FTV3; by sequence model)
- Granulibacter bethesdensis (strain ATCC BAA-1260 / CGDNIH1): leuS (Q0BW99; by sequence model)
- Haemophilus ducreyi (strain 35000HP / ATCC 700724): leuS (Q7VM66; by sequence model)
- Haemophilus influenzae (strain 86-028NP): leuS (Q4QLY8; by sequence model)
- Haemophilus influenzae (strain ATCC 51907 / DSM 11121 / KW20 / Rd): leuS (P43827; by sequence model)
- Haemophilus influenzae (strain PittEE): leuS (A5UDF4; by sequence model)
- Haemophilus influenzae (strain PittGG): leuS (A5UI62; by sequence model)
- Hahella chejuensis (strain KCTC 2396): leuS (Q2SBE7; by sequence model)
- Halalkalibacterium halodurans (strain ATCC BAA-125 / DSM 18197 / FERM 7344 / JCM 9153 / C-125) (Bacillus halodurans): leuS (Q9K7S8; by sequence model)
- Halobacterium salinarum (strain ATCC 700922 / JCM 11081 / NRC-1) (Halobacterium halobium): leuS (Q9HN72; by sequence model)
- Halorhodospira halophila (strain DSM 244 / SL1) (Ectothiorhodospira halophila (strain DSM 244 / SL1)): leuS (A1WYZ7; by sequence model)
- Halothermothrix orenii (strain H 168 / OCM 544 / DSM 9562): leuS (B8CXR8; by sequence model)
- Hamiltonella defensa subsp. Acyrthosiphon pisum (strain 5AT): leuS (C4K7R7; by sequence model)
- Helicobacter acinonychis (strain Sheeba): leuS (Q17YZ0; by sequence model)
- Helicobacter hepaticus (strain ATCC 51449 / 3B1): leuS (Q7VIY7; by sequence model)
- Helicobacter pylori (strain ATCC 700392 / 26695) (Campylobacter pylori): leuS (P56457; by sequence model)
- Helicobacter pylori (strain HPAG1): leuS (Q1CR59; by sequence model)
- Helicobacter pylori (strain J99 / ATCC 700824) (Campylobacter pylori J99): leuS (Q9ZJ63; by sequence model)
- Heliobacterium modesticaldum (strain ATCC 51547 / Ice1): leuS (B0TBJ3; by sequence model)
- Herminiimonas arsenicoxydans: leuS (A4G8E6; by sequence model)
- Herpetosiphon aurantiacus (strain ATCC 23779 / DSM 785 / 114-95): leuS (A9AZ11; by sequence model)
- Histophilus somni (strain 129Pt) (Haemophilus somnus): leuS (Q0I5C5; by sequence model)
- Histophilus somni (strain 2336) (Haemophilus somnus): leuS (B0URM9; by sequence model)
- Hydrogenovibrio crunogenus (strain DSM 25203 / XCL-2) (Thiomicrospira crunogena): leuS (Q31IE8; by sequence model)
- Hyphomonas neptunium (strain ATCC 15444): leuS (Q0BWB5; by sequence model)
- Idiomarina loihiensis (strain ATCC BAA-735 / DSM 15497 / L2-TR): leuS (Q5QYD1; by sequence model)
- Ignicoccus hospitalis (strain KIN4/I / DSM 18386 / JCM 14125): leuS (A8A8T2; by sequence model)
- Jannaschia sp. (strain CCS1): leuS (Q28VD4; by sequence model)
- Janthinobacterium sp. (strain Marseille) (Minibacterium massiliensis): leuS (A6T239; by sequence model)
- Kineococcus radiotolerans (strain ATCC BAA-149 / DSM 14245 / SRS30216): leuS (A6WDL7; by sequence model)
- Klebsiella pneumoniae subsp. pneumoniae (strain ATCC 700721 / MGH 78578): leuS (A6T6A3; by sequence model)
- Klebsiella variicola (strain 342) (Klebsiella pneumoniae): leuS (B5XZR2; by sequence model)
- Lacticaseibacillus casei (strain BL23) (Lactobacillus casei): leuS (B3WCD5; by sequence model)
- Lacticaseibacillus paracasei (strain ATCC 334 / BCRC 17002 / CCUG 31169 / CIP 107868 / KCTC 3260 / NRRL B-441) (Lactobacillus paracasei): leuS (Q03AT8; by sequence model)
- Lactiplantibacillus plantarum (strain ATCC BAA-793 / NCIMB 8826 / WCFS1) (Lactobacillus plantarum): leuS (Q88XA9; by sequence model)
- Lactobacillus acidophilus (strain ATCC 700396 / NCK56 / N2 / NCFM): leuS (Q5FIP3; by sequence model)
- Lactobacillus delbrueckii subsp. bulgaricus (strain ATCC 11842 / DSM 20081 / BCRC 10696 / JCM 1002 / NBRC 13953 / NCIMB 11778 / NCTC 12712 / WDCM 00102 / Lb 14): leuS (Q1G971; by sequence model)
- Lactobacillus delbrueckii subsp. bulgaricus (strain ATCC BAA-365 / Lb-18): leuS (Q049B7; by sequence model)
- Lactobacillus gasseri (strain ATCC 33323 / DSM 20243 / BCRC 14619 / CIP 102991 / JCM 1131 / KCTC 3163 / NCIMB 11718 / NCTC 13722 / AM63): leuS (Q045L5; by sequence model)
- Lactobacillus helveticus (strain DPC 4571): leuS (A8YWU4; by sequence model)
- Lactobacillus johnsonii (strain CNCM I-12250 / La1 / NCC 533): leuS (Q74KS1; by sequence model)
- Lactococcus lactis subsp. cremoris (strain MG1363): leuS (A2RLY6; by sequence model)
- Lactococcus lactis subsp. cremoris (strain SK11): leuS (Q030E7; by sequence model)
- Lactococcus lactis subsp. lactis (strain IL1403) (Streptococcus lactis): leuS (Q9CHB6; by sequence model)
- Laribacter hongkongensis (strain HLHK9): leuS (C1DA02; by sequence model)
- Latilactobacillus sakei subsp. sakei (strain 23K) (Lactobacillus sakei subsp. sakei): leuS (Q38VP5; by sequence model)
- Lawsonia intracellularis (strain PHE/MN1-00): leuS (Q1MS17; by sequence model)
- Legionella pneumophila (strain Corby): leuS (A5IBJ1; by sequence model)
- Legionella pneumophila (strain Lens): leuS (Q5WWZ8; by sequence model)
- Legionella pneumophila (strain Paris): leuS (Q5X5L8; by sequence model)
- Legionella pneumophila subsp. pneumophila (strain Philadelphia 1 / ATCC 33152 / DSM 7513): leuS (Q5ZVU2; by sequence model)
- Leifsonia xyli subsp. xyli (strain CTCB07): leuS (Q6AEW2; by sequence model)
- Leptospira biflexa serovar Patoc (strain Patoc 1 / ATCC 23582 / Paris): leuS (B0STJ3; by sequence model)
- Leptospira biflexa serovar Patoc (strain Patoc 1 / Ames): leuS (B0SAB8; by sequence model)
- Leptospira borgpetersenii serovar Hardjo-bovis (strain JB197): leuS (Q04Q48; by sequence model)
- Leptospira borgpetersenii serovar Hardjo-bovis (strain L550): leuS (Q054T5; by sequence model)
- Leptospira interrogans serogroup Icterohaemorrhagiae serovar Lai (strain 56601): leuS (Q8EZY7; by sequence model)
- Leptospira interrogans serogroup Icterohaemorrhagiae serovar copenhageni (strain Fiocruz L1-130): leuS (Q72UY6; by sequence model)
- Leptothrix cholodnii (strain ATCC 51168 / LMG 8142 / SP-6) (Leptothrix discophora (strain SP-6)): leuS (B1XXY5; by sequence model)
- Leuconostoc citreum (strain KM20): leuS (B1MY11; by sequence model)
- Leuconostoc mesenteroides subsp. mesenteroides (strain ATCC 8293 / DSM 20343 / BCRC 11652 / CCM 1803 / JCM 6124 / NCDO 523 / NBRC 100496 / NCIMB 8023 / NCTC 12954 / NRRL B-1118 / 37Y): leuS (Q03YH4; by sequence model)
- Levilactobacillus brevis (strain ATCC 367 / BCRC 12310 / CIP 105137 / JCM 1170 / LMG 11437 / NCIMB 947 / NCTC 947) (Lactobacillus brevis): leuS (Q03RH7; by sequence model)
- Ligilactobacillus salivarius (strain UCC118) (Lactobacillus salivarius): leuS (Q1WUT3; by sequence model)
- Limosilactobacillus fermentum (strain NBRC 3956 / LMG 18251) (Lactobacillus fermentum): leuS (B2GDF8; by sequence model)
- Limosilactobacillus reuteri (strain DSM 20016) (Lactobacillus reuteri): leuS (A5VL28; by sequence model)
- Limosilactobacillus reuteri subsp. reuteri (strain JCM 1112) (Lactobacillus reuteri): leuS (B2G8G2; by sequence model)
- Listeria innocua serovar 6a (strain ATCC BAA-680 / CLIP 11262): leuS (Q92AZ9; by sequence model)
- Listeria monocytogenes serotype 4a (strain HCC23): leuS (B8DFR1; by sequence model)
- Listeria monocytogenes serotype 4b (strain CLIP80459): leuS (C1KVV9; by sequence model)
- Listeria monocytogenes serotype 4b (strain F2365): leuS (Q71Z07; by sequence model)
- Listeria monocytogenes serovar 1/2a (strain ATCC BAA-679 / EGD-e): leuS (Q8Y6M4; by sequence model)
- Listeria welshimeri serovar 6b (strain ATCC 35897 / DSM 20650 / CCUG 15529 / CIP 8149 / NCTC 11857 / SLCC 5334 / V8): leuS (A0AJB5; by sequence model)
- Lysinibacillus sphaericus (strain C3-41): leuS (B1HXY7; by sequence model)
- Macrococcoides caseolyticum (strain JCSC5402) (Macrococcus caseolyticus): leuS (B9E7H4; by sequence model)
- Magnetococcus marinus (strain ATCC BAA-1437 / JCM 17883 / MC-1): leuS (A0L4R4; by sequence model)
- Malacoplasma penetrans (strain HF-2) (Mycoplasma penetrans): leuS (Q8EW18; by sequence model)
- Mannheimia succiniciproducens (strain KCTC 0769BP / MBEL55E): leuS (Q65VR5; by sequence model)
- Maricaulis maris (strain MCS10) (Caulobacter maris): leuS (Q0AKF5; by sequence model)
- Marinobacter nauticus (strain ATCC 700491 / DSM 11845 / VT8) (Marinobacter aquaeolei): leuS (A1U4A0; by sequence model)
- Marinomonas sp. (strain MWYL1): leuS (A6VZE7; by sequence model)
- Mesoplasma florum (strain ATCC 33453 / NBRC 100688 / NCTC 11704 / L1) (Acholeplasma florum): leuS (Q6F0X5; by sequence model)

Enzyme classification: EC 6.1.1.4, leucine--tRNA ligase
Gene Ontology function: GO:0004823 leucine-tRNA ligase activity
Cross-references: EcoCyc LEUCINE--TRNA-LIGASE-RXN; MetaCyc LEUCINE--TRNA-LIGASE-RXN; KEGG R03657
Rhea entry RHEA:11688. (part 1 of 2)
